archaeosine(15) in tRNA (cpd42646) in ModelSEED biochemistry

Formed in:
- H2O + L-Glutamine + 7-cyano-7-carbaguanosine(15) in tRNA <=> L-Glutamate + archaeosine(15) in tRNA (rxn53629)
- NH3 + 7-cyano-7-carbaguanosine(15) in tRNA <=> archaeosine(15) in tRNA (rxn53887)
- S-Adenosyl-L-methionine + 7-N-[(5S)-5-amino-5-carboxypentyl]formamidino-7-deazaguanosine(15) in tRNA <=> L-Methionine + 2 H+ + delta1-Piperideine-6-L-carboxylate + 5'-Deoxyadenosine + archaeosine(15) in tRNA (rxn55422)